Organism: Pyrococcus horikoshii (strain ATCC 700860 / DSM 12428 / JCM 9974 / NBRC 100139 / OT-3)

Sub-pathway: D-ribose 5-phosphate from D-ribulose 5-phosphate (non-oxidative stage)
Step 1 of 1: Ribose-5-phosphate isomerase A, gene rpiA (PH1375), UniProt O50083, EC 5.3.1.6
  aldehydo-D-ribose 5-phosphate = D-ribulose 5-phosphate [RHEA:14657] PMID:12057201
  Regulation: Inhibited by D-4-phosphoerythronic acid.
  Function: Involved in the first step of the non-oxidative branch of the pentose phosphate pathway. It catalyzes the reversible conversion of ribose-5-phosphate to ribulose 5-phosphate.
  Evidence for the pathway: by sequence model

Pathway: pentose phosphate pathway (carbohydrate degradation) in Pyrococcus horikoshii (strain ATCC 700860 / DSM 12428 / JCM 9974 / NBRC 100139 / OT-3).
